1-hydroxy-5alpha-androstan-3,17-dione (cpd39197) in ModelSEED biochemistry

formula C19H28O3, charge 0; SMILES C[C@]12C(O)CC(=O)C[C@@H]1CC[C@@H]1[C@@H]2CC[C@]2(C)C(=O)CC[C@@H]12; InChIKey YCZHNKMIZDECIP-LQSVDBQCSA-N

Synonyms: 1-hydroxyandrostan-3,17-dione

MetaCyc CPD-23355; ChEBI 157754

Consumed in:
- 1-hydroxy-5alpha-androstan-3,17-dione => H2O + 5alpha-androst-1-ene-3,17-dione (rxn55969)
- Sulfur-Acceptors + 1-hydroxy-5alpha-androstan-3,17-dione <=> 3 H+ + Donor-H2 + 5alpha-androstan-1,3,17-trione (rxn55970)
- Acceptor + 1-hydroxy-5alpha-androstan-3,17-dione <=> Donor-H2 + 5alpha-androstan-1,3,17-trione (rxn60662)